Organism: Homo sapiens

Regulation collected from pathway and interaction resources:
- Binding partners, no direction known: DPH3 [HuRI, IntAct; PMID 25416956, 32296183]; ITGB3BP [HuRI, IntAct; PMID 31515488, 32296183]; KRTAP12-4 [HuRI, IntAct; PMID 25416956, 32296183]; MDFI [HuRI, IntAct; PMID 25416956, 32296183]; MRFAP1L1 [HuRI, IntAct; PMID 25416956, 32296183]; SPRED1 [HuRI, IntAct; PMID 32296183, 32814053]

Intercellular roles and location: intracellular

Target: PIH1D2
Identifier: Q8WWB5
Protein name: PIH1 domain-containing protein 2